Target: SNX6
Organism: Homo sapiens
Identifier: Q9UNH7
Protein name: Sorting nexin-6

Regulation collected from pathway and interaction resources:
1. PIM1 (Serine/threonine-protein kinase pim-1) acts on SNX6 [HPRD, Lit-BM-17, PhosphoPoint; PMID 11279102, 11591366]
2. ACVR2B (Activin receptor type-2B) acts on SNX6 [HPRD, PhosphoPoint; PMID 11279102]
3. ACVRL1 (Activin receptor type-1-like) acts on SNX6 [HPRD, PhosphoPoint; PMID 11279102]
4. BMPR1B (Bone morphogenetic protein receptor type-1B) acts on SNX6 [HPRD, PhosphoPoint; PMID 11279102]
5. EGFR (Epidermal growth factor receptor) acts on SNX6 [HPRD, PhosphoPoint; PMID 11279102]
6. INSR (Insulin receptor) acts on SNX6 [HPRD, PhosphoPoint; PMID 11279102]
7. PDGFRA (Platelet-derived growth factor receptor alpha) acts on SNX6 [HPRD, PhosphoPoint; PMID 11279102]
8. TGFBR1 (TGF-beta receptor type-1) acts on SNX6 [Cui2007, HPRD, NetPath, PhosphoPoint, SPIKE, Wang; PMID 11279102]
9. TGFBR2 (TGF-beta receptor type-2) acts on SNX6 [Cui2007, HPRD, NetPath, PhosphoPoint, SPIKE, Wang; PMID 11279102]
10. FOXP3 (Forkhead box protein P3) regulates transcription of SNX6 [HTRIdb; PMID 20554955]
11. hsa-miR-98 targets the mRNA of SNX6 [miRTarBase; PMID 27541017]
12. Binding partners, no direction known: COIL [HPRD, SPIKE; PMID 16713569]; DISC1 [HINT, IntAct, SPIKE; PMID 33961781, 31413325, 17145710]; NCK1 [Cui2007, Wang]; NCK2 [Cui2007, Wang]; SNX1 [Cui2007, HINT, HPRD, HuRI, IntAct, Lit-BM-17, NetPath, SPIKE, Wang; PMID 17148574, 23524952, 33961781, 35271311, 11279102, 21988832, 32296183, 16713569]; SNX2 [Cui2007, HINT, HPRD, HuRI, IntAct, Lit-BM-17, NetPath, Wang; PMID 33961781, 35271311, 11279102, 21988832, 32296183]; SNX4 [Cui2007, HPRD, NetPath, Wang; PMID 11279102]; SNX6 [HPRD, NetPath; PMID 11279102]; TPT1 [HPRD, InnateDB, SPIKE; PMID 16730713, 16713569]; WASL [Cui2007, Wang]

Intercellular roles and location: intracellular, transmembrane
NetPath pathways: Transforming growth factor beta (TGF-beta) receptor